Organism: Comamonadaceae
Source: RegPrecise 3
Regulator type: Transcription factor
Regulation mode: repressor
Genomes: Polaromonas naphthalenivorans CJ2 (5 genes); Acidovorax avenae subsp. citrulli AAC00-1 (4 genes); Delftia acidovorans SPH-1 (3 genes); Variovorax paradoxus S110 (5 genes)
Most common sites: AAGGTTGTATTATGCAACCCA, AAGGTTGTTCAGTACAACCTA, TAGGTTGTACTGAACAACCTT, TGGGTTGCATAATACAACCTT, TTAGTTGCACAAATAAACTAA, TAAGTTGCACTATGCAACCCA

Regulated gene orthologs, most conserved first:
- pncA (Nicotinamidase (EC 3.5.1.19)): 3 of 4 genomes (Pnap_3720, Aave_0977, Vapar_6282)
- pncB (Nicotinate phosphoribosyltransferase (EC 2.4.2.11)): 3 of 4 genomes (Pnap_3719, Aave_0976, Vapar_6283)
- nadE (NAD synthetase (EC 6.3.1.5) / Glutamine amidotransferase chain of NAD synthetase): 3 of 4 genomes (Pnap_3718, Aave_0975, Vapar_6284)
- nadM (Nicotinamide-nucleotide adenylyltransferase, NadM family (EC 2.7.7.1) / ADP-ribose pyrophosphatase (EC 3.6.1.13)): 3 of 4 genomes (Pnap_3717, Aave_0974, Vapar_6285)
- nrtR (Nudix-like transcriptional regulator NrtR): 3 of 4 genomes (Pnap_3721, Daci_5757, Vapar_6281)
- nrtX (NrtR-regulated hypothetical OrfX, Band 7 protein domain): 1 of 4 genomes (Daci_5758)
- nrtY (NrtR-regulated hypothetical OrfY, PpnK-type ATP-NAD kinase domain): 1 of 4 genomes (Daci_5759)

Regulog: NrtR - Comamonadaceae
Biological process: NAD biosynthesis
Effector: Adenosine diphosphate ribose
Regulator family: NrtR
